MNXR201321: phenylsuccinyl-CoA transferase

Reaction: succinyl-CoA (MNXM1104774) + (S)-2-benzylsuccinate (MNXM732987) = (S)-2-benzylsuccinyl-CoA (MNXM1369068) + succinate (MNXM25)
Mass and charge balanced.
Compounds:
- succinyl-CoA (MNXM1104774; chebi:57292), C25H35N7O19P3S, charge -5, SMILES CC(C)(COP(=O)([O-])OP(=O)([O-])OC[C@H]1O[C@@H](N2C=NC3=C2N=CN=C3N)[C@H](O)[C@@H]1OP(=O)([O-])[O-])[C@@H](O)C(=O)NCCC(=O)NCCSC(=O)CCC(=O)[O-]
- (S)-2-benzylsuccinate (MNXM732987; chebi:188358), C11H10O4, charge -2, SMILES O=C([O-])C[C@H](CC1=CC=CC=C1)C(=O)[O-]
- (S)-2-benzylsuccinyl-CoA (MNXM1369068; chebi:188359), C32H41N7O19P3S, charge -5, SMILES CC(C)(COP(=O)([O-])OP(=O)([O-])OC[C@H]1O[C@@H](N2C=NC3=C2N=CN=C3N)[C@H](O)[C@@H]1OP(=O)([O-])[O-])[C@@H](O)C(=O)NCCC(=O)NCCSC(=O)[C@H](CC(=O)[O-])CC1=CC=CC=C1
- succinate (MNXM25; chebi:30031), C4H4O4, charge -2, SMILES O=C([O-])CCC(=O)[O-]
EC numbers: 2.8.3.28 (phenylsuccinyl-CoA transferase)

The same reaction in each source database:
- Rhea 69743: (S)-2-benzylsuccinate + succinyl-CoA = (S)-2-benzylsuccinyl-CoA + succinate
